tRNA 2-thiouridine synthesizing protein C
KEGG ortholog K07236
Symbol: tusC, dsrF

[Pathways]
Sulfur relay system (map04122)

[Functional classification]
KEGG Orthology (KO) > Brite Hierarchies > Protein families: genetic information processing > Transfer RNA biogenesis
Transfer RNA biogenesis > Prokaryotic type > tRNA modification factors > Thiolation factors

[Genes in model organisms]
Escherichia coli K-12 MG1655: tusC
Pseudomonas aeruginosa PAO1: PA2606

[Cross-references]
COG: COG2923

[References]
Ikeuchi Y et al. Mechanistic insights into sulfur relay by multiple sulfur mediators involved in thiouridine biosynthesis at tRNA wobble positions. Mol Cell 21:97-108 (2006) doi:10.1016/j.molcel.2005.11.001
